EC 2.3.1.84: alcohol O-acetyltransferase (BRENDA) (part 1 of 2)
Reaction: acetyl-CoA + a primary alcohol = CoA + an acetyl ester
Class: Transferases > Acyltransferases > Transferring groups other than aminoacyl groups
Synonyms: AAT, AAT1, Aat2, AATase, acetyltransferase, alcohol, AFT1, AFT2, alcohol acetyl transferase Atf1p, alcohol acetyl transferase I, alcohol acetyl-transferase, alcohol acetyl-transferase 1, alcohol acetyl-transferase 2, alcohol acetyltransferase, alcohol acetyltransferase AFT1, alcohol acetyltransferase AFT2, alcohol acetyltransferase ATF1, alcohol acetyltransferase ATF2, alcohol acetyltransferase I, alcohol acetyltransferase Lg-ATF1, ATF1, ATF1-encoded alcohol acetyltransferases, ATF2-encoded alcohol acetyltransferases, GAAT, geraniol AAT, geraniol:acetyl CoA acetyltransferase, geraniol:acetyl coenzyme A acetyltransferase, KlAtf, Lg-ATF1, PhCFAT, RhAAT
MetaCyc pathways: Spodoptera littoralis pheromone biosynthesis; eugenol and isoeugenol biosynthesis; geranyl acetate biosynthesis; phenylethyl acetate biosynthesis; traumatin and (Z)-3-hexen-1-yl acetate biosynthesis; volatile benzenoid biosynthesis I (ester formation); volatile esters biosynthesis (during fruit ripening)
BRENDA pathways: phenylpropanoid biosynthesis

Protein in Saccharomyces cerevisiae: studied in [Akita 1990, Fujii 1994, Del Carmen Plata 1998, Fukuda 1998, Verstrepen 2003b, Furukawa 2003, Plata 2005, Verstrepen 2004, Lilly 2006, Singh 2008, Zhang 2014, Dong 2014, Lin 2014, Kong 2020, Nancolas 2017]; sake yeast strain Kyokai No. 7 [Minetoki 1993]; alcohol acetyltransferases 1 and 2 [Mason 2000]; wine yeast strain VIN13 [Lilly 2000]; ATF2 (Q6XBT0) (ATF2 (Q6XBT0): alcohol acetyltransferase ATF1; ATF2 (Q6XBT0): alcohol acetyltransferase Lg-ATF1; ATF2 (Q6XBT0): alcohol acetyltransferase Lg-ATF2) [Verstrepen 2003a]; alcohol acetyltransferase AFT1; alcohol acetyltransferase AFT2 [Horton 2003]; Sake yeast strain 2NF and 1-farnesylpyridinium-resistant strain A1. Alcohol acetyltransferase activity is high in strain A1, which further increases in response to isoamyl alcohol accumulation in medium [Hirooka 2005]; ATF1 (P40353) [Guo 2015, Ding 2016]; ATF1 (P40353), ATF2 (P53296) (ATF1 (P40353): isoform ATF1; ATF2 (P53296): isoform ATF2) [Li 2018]; ATF1 (P40353) (ATF1 (P40353): sequence of strain S288c which is about 99% homologous to strain 38) [Hu 2016]
Natural substrates and products in Saccharomyces cerevisiae: isoamylalcohol + acetyl-CoA -> isoamyl acetate + CoA (alcohol acetyltransferase 2 is probably the key enzyme in a steroid detoxification mechanism, alcohol acetyltransferase 1 accounts for 80% of isoamyl acetate production and 30% of ethyl acetate production and might be involved in fatty acid metabolism) [Mason 2000]; expression levels of the yeast alcohol acetyltransferase genes ATF1, Lg-ATF1, and ATF2 control the formation of a broad range of volatile esters [Verstrepen 2003a]; alcohol acetyl transferase gene ATF1 is a target of the cAMP/PKA and FGM nutrient-signalling pathways, ATF1 is repressed by heat and ethanol stress [Verstrepen 2003b]; localization of Atf1p in lipid particles may indicate that Atf1p has a specific role in the lipid and/or sterol metabolism that takes place in these particles [Verstrepen 2004]; acetyl-CoA + isoamyl alcohol -> CoA + isoamyl acetate [Singh 2008]; acetyl-CoA + indole-3-ethanol -> CoA + indole-3-ethanol acetate [Kong 2020]; acetyl-CoA + an alcohol -> CoA + an acetyl ester [Hu 2016]
Substrates and products in Saccharomyces cerevisiae: isoamylalcohol + acetyl-CoA -> isoamyl acetate + CoA [Akita 1990, Mason 2000, Plata 2005, Verstrepen 2004, Hirooka 2005]; isoamylalcohol + acetyl-CoA -> isoamyl acetate + CoA (slightly higher activity with straight-chain alcohols than with branched-chain alcohols, activity with straight-chain alcohols in descending order: pentanol, butanol, propanol, very low activity with ethanol, activity with branched-chain alcohols in descending order of carbon number: C5, C4, C3) [Minetoki 1993]; ethanol + acetyl-CoA -> ethyl acetate + CoA [Plata 2005]; acetyl-CoA + (Z)-11-tetradecen-1-ol -> CoA + (Z)-11-tetradecenyl acetate [Ding 2016]; acetyl-CoA + (Z)-9-dodecen-1-ol -> CoA + (Z)-9-dodecenyl acetate [Ding 2016]; acetyl-CoA + (Z)-9-hexadecen-1-ol -> CoA + (Z)-9-hexadecenyl acetate [Ding 2016]; acetyl-CoA + (Z)-9-tetradecen-1-ol -> CoA + (Z)-9-tetradecenyl acetate [Ding 2016]; acetyl-CoA + dodecan-1-ol -> CoA + dodecyl acetate [Ding 2016]; isoform ATF1 is capable of acetylating moth pheromone fatty alcohols with chain lengths from 10 to 18 carbons with up to 27- and 10-fold higher in vivo and in vitro efficiency, respectiviely, compared to plant-derived diacylglycerol acetyltransferase EaDAcT, EC 2.3.1.20 [Ding 2016]; acetyl-CoA + butanol -> CoA + butyl acetate [Nancolas 2017]; acetyl-CoA + ethanol -> CoA + ethyl acetate [Nancolas 2017]; acetyl-CoA + heptanol -> CoA + heptyl acetate [Nancolas 2017]; acetyl-CoA + hexanol -> CoA + hexyl acetate [Nancolas 2017]; acetyl-CoA + isoamyl alcohol -> CoA + isoamyl acetate [Nancolas 2017]; acetyl-CoA + isobutanol -> CoA + isobutyl acetate [Nancolas 2017]; acetyl-CoA + octanol -> CoA + octyl acetate [Nancolas 2017]; Atf1 uses acetyl-CoA to synthesize acetate esters from all of the alcohols tested. Atf1 is specific for acetyl-CoA. Additionally, Atf1 can hydrolyse all of the acyl-CoA substrates tested, with a clear preference for C8 chain lengths [Nancolas 2017]
Cofactors in Saccharomyces cerevisiae: acetyl-CoA [Singh 2008, Kong 2020, Hu 2016]
Metals and ions in Saccharomyces cerevisiae: Mg2+ 1 mM, 10% activation [Akita 1990]
Inhibitors (-) in Saccharomyces cerevisiae: 2,4,6-Trinitrobenzenesulfonic acid 54% inhibition [Akita 1990]; 5,5'-dithiobis(2-nitrobenzoate) complete inhibition [Akita 1990]; Ag+ complete inhibition [Akita 1990]; Cd2+ 1 mM, 95% inhibition [Akita 1990]; Cu2+ 1 mM, complete inhibition [Akita 1990]; Hg2+ 1 mM, complete inhibition [Akita 1990]; p-chloromercuribenzoate 96% inhibition [Akita 1990]; Zn2+ 1 mM, 89% inhibition [Akita 1990]; 5,5'-dithiobis(2-nitrobenzoate) (complete inhibition) [Minetoki 1993]; Cd2+ [Minetoki 1993]; Cu2+ [Minetoki 1993]; Hg2+ [Minetoki 1993]; linoleic acid (2 mM, 86% inhibition) [Minetoki 1993]; linolenic acid (2 mM, 68% inhibition) [Minetoki 1993]; p-chloromercuribenzoate (complete inhibition) [Minetoki 1993]; Zn2+ [Minetoki 1993]; phosphatidylcholine [Furukawa 2003]; phosphatidylglycerol [Furukawa 2003]; phosphatidylinositol (strong inhibition) [Furukawa 2003]; oxygen (inhibits activity to a greater extent for isoamylacetate production than for ethyl acetate production) [Plata 2005]
KM in Saccharomyces cerevisiae: 0.025 mM for acetyl-CoA (strain NCYC 366) [Minetoki 1993]; 0.19 mM for acetyl-CoA [Minetoki 1993]; 29.8 mM for isoamyl alcohol [Minetoki 1993]; 0.025 mM for isoamyl alcohol [Mason 2000]; 0.025 mM for acetyl-CoA (isoamyl acetate synthesis) [Mason 2000]; 0.045 mM for acetyl-CoA (ethyl acetate synthesis) [Mason 2000]
Specific activity in Saccharomyces cerevisiae: 5.47 µmol/min/mg [Minetoki 1993]
Function in Saccharomyces cerevisiae: physiological function (after 5 days of fermentation, the concentrations of ethyl acetate, isoamyl acetate, and isobutyl acetate in yellow rice wines fermented with yeasts overexpressing isoform ATF2 increase to 137.79 mg/L (an approximate 4.9fold increase relative to the parent cell), 26.68 mg/L, and 7.60 mg/L, respectively) [Zhang 2014]; evolution (the sequence of Saccharomyces cerevisiae strain S288c is about 99% homologous to Saccharomyces cerevisiae strain 38) [Hu 2016]; method development for quantification of the activity of AATFase using a SnO2-based sensor of electronic nose, which is determined on the basis of its higher sensitivity for the reducing alcohol compared to the oxidizing ester, e-nose measurements method, overview [Hu 2016]; physiological function (alcohol acetyltransferase (AATFase) extensively catalyzes the reactions of alcohols to acetic esters in microorganisms and plants) [Hu 2016]
Localisation in Saccharomyces cerevisiae: membrane membrane associated [Akita 1990]; cytosol (alcohol acetyltransferase 1 is located within the cellular vacuoles) [Lilly 2000]; lipid particle [Verstrepen 2004]; endoplasmic reticulum (both isoforms Atf1 and Atf2) [Lin 2014]; lipid droplet (isoform Atf1) [Lin 2014]; membrane [Lin 2014, Nancolas 2017]
Source tissue in Saccharomyces cerevisiae: AATase for ethyl acetate peaks at the beginning of the exponential growth phase and that for isoamylacetate at its end [Plata 2005]
Variants in Saccharomyces cerevisiae: E509A/E512A/E513A (mutation in isoform Atf1, mutated protein shows 84% localization to lipid droplets) [Lin 2014]; L511A/L514A/Y518A/L512A (mutation in isoform Atf1, loss of membrane association) [Lin 2014]; truncation of amphipathic helices within the N- and C-terminal domains of isoform Atf1 (residues 24-41 and 508-525) impair endoplasmic reticulum localization and membrane association. Mutations of the basic or hydrophobic residues in the N-terminal helix and hydrophobic residues in the C-terminal helix of Atf1 disrupt ER association and subsequent sorting from the ER to lipid droplets. Similar amphipathic helices are found at both ends of isoform Atf2, enabling ER and lipid droplet association. Mutations to the N- and C-terminal helices of Atf2 prevent membrane association [Lin 2014]; R22A/R23A/R36A (mutation in isoform Atf2, protein is localized in the cytoplasm) [Lin 2014]; W518A/F521/I529A/F532A R36A (mutation in isoform Atf2, protein is localized in the cytoplasm) [Lin 2014]; reconstruction of the engineered pathways for production of indole-3-ethanol and indole-3-ethanol acetate from glucose in Escherichia coli strain MG1655, enzyme ATF1 is included catalyzing the formation of indole-3-ethanol acetate from indole-3-ethanol, pathway and method evaluation, overview [Kong 2020]; D195N (mutant cannot be recombinantly expressed) [Nancolas 2017]; H191A (about 50% decrease in acyl-CoA hydrolase activity) [Nancolas 2017]
Subunits in Saccharomyces cerevisiae: monomer 1 * 50000, SDS-PAGE [Akita 1990]; x * 60000, SDS-PAGE [Minetoki 1993]; x * 61059, deduced from nucleotide sequence [Fujii 1994]; x * 61100, alcohol acetyltransferase I [Mason 2000]; x * 61900, alcohol acetyltransferase II [Mason 2000]; x * 65000, SDS-PAGE [Nancolas 2017]
Molecular weight in Saccharomyces cerevisiae: 50000 gel filtration [Akita 1990]; 60000 Da (x * 60000, SDS-PAGE) [Minetoki 1993]; 270000 Da (gel filtration) [Minetoki 1993]; 61059 Da (x * 61059, deduced from nucleotide sequence) [Fujii 1994]; 57000 Da (alcohol acetyltransferase I) [Mason 2000]; 61100 Da (x * 61100, alcohol acetyltransferase I) [Mason 2000]; 61900 Da (x * 61900, alcohol acetyltransferase II) [Mason 2000]; 140000 Da (gel filtration, protein-detergent complex comprising an Atf1 monomer of 65 kDa associated with the Thesit micelle) [Nancolas 2017]
pH optimum in Saccharomyces cerevisiae: 8 [Minetoki 1993]
Temperature optimum in Saccharomyces cerevisiae: 30 [Akita 1990]; 25 °C [Minetoki 1993]
pH stability in Saccharomyces cerevisiae: 6.5 7 [Akita 1990]; 7.5-8 (no loss of activity after 22 h at 4°C) [Minetoki 1993]
Thermal stability in Saccharomyces cerevisiae: 10 °C (loss of 20% activity) [Minetoki 1993]; 20 °C (rapid inactivation above) [Minetoki 1993]; 30 °C (55% loss of activity after 30 min) [Fukuda 1998]
Storage in Saccharomyces cerevisiae: -80°C, 15% glycerol, no loss of activity [Akita 1990]
Cloning in Saccharomyces cerevisiae: cloning of ATF1 gene encoding alcohol acetyltransferase, expression in Saccharomyces cerevisiae [Fujii 1994]; cloning of the ATF1 gene encoding alcohol acetyltransferase 1 from wine yeast [Lilly 2000]; expression in Escherichia coli and in Clostridium acetobutylicum, alcohol acetyltransferase AFT2 [Horton 2003]; expression in Escherichia coli, alcohol acetyltransferase AFT1 [Horton 2003]; overexpression of ATF1p-GFP fusion protein in Sacharomyces cerevisiae [Verstrepen 2004]; cloned from the VIN13 commercial wine yeast strain, and placed under the constitutive control of the PGK1 regulatory sequences to generate plasmids pATF2-s. Overexpression of ATF2 in vine yeast increased the concentrations of ethyl acetate and isoamyl acetate to a lesser degree than overexpression of ATF1 [Lilly 2006]; cloned from the VIN13 commercial wine yeast strain, and placed under the constitutive control of the PGK1 regulatory sequences. Overexpression of ATF1 in vine yeast significantly increased the concentrations of ethyl acetate, isoamyl acetate, 2-phenylethyl acetate and ethyl caproate [Lilly 2006]; a pPTB construct is used, expression experiments are performed in Escherichia coli cells [Singh 2008]; into the pBAD-TOPO vector, furthermore a pTRC construct is used, expression experiments are performed in Escherichia coli cells [Singh 2008]; expression in Escherichia coli [Guo 2015]; gene atf1, recombinant coexpression of the enzyme with genes YjgB, KDC, ARO8, SerA, ARoG, and TrpABCD from Saccharomyces cerevisiae strain YPH499 in Escherichia coli strain MG1655 to establish the production of indole-3-ethanol and indole-3-ethanol acetate from glucose, method, overview. Subcloning in Escherichia coli strain DH1013 [Kong 2020]; expression in Saccharomyces cerevisiae [Nancolas 2017]
Purification in Saccharomyces cerevisiae: ammonium sulfate, Biofine HIC-PH, DEAE-5PW, Mono-P [Akita 1990]; PBE 94 column, DEAE-cellulose, Toypearl HW60, hydroxyapatite, octyl Sepharose [Minetoki 1993]
Application in Saccharomyces cerevisiae: nutrition (polishing of rice for use in sake brewing is necessary to remove inositol from rice, thereby increasing AATase activity. A high AATase activity leads to an abundance of acetate esters of higher alcohols in sake, such as isoamyl acetate, one of the most favorable odor-enhancing compounds) [Furukawa 2003]; biotechnology (a low-cost fermentation process for isoamyl acetate biosynthesis by overexpressing the yeast alcohol acetyl-transferase AFT1 in Escherichia coli is developed) [Singh 2008]; biotechnology (a low-cost fermentation process for isoamyl acetate biosynthesis by overexpressing the yeast alcohol acetyl-transferase AFT2 in Escherichia coli is developed) [Singh 2008]; synthesis engineering of Escherichia coli to produce biodiesel, which depends on the expression of Saccharomyces cerevisiae alcohol acetyltransferase ATF1, fatty acyl-ACP reductase from Synechococcus elongates, carboxylic acid reductase from Mycobacterium marinum, fatty acyl-CoA reductase from Marinobacter aquaeolei, aldehyde reductase from Escherichia coli, fatty acyl-CoA synthetase from Escherichia coli, and TesA, a truncated fatty acyl-ACP thioesterase from Escherichia coli Saccharomyces cerevisiae [Guo 2015]; food industry (after 5 days of fermentation, the concentrations of ethyl acetate, isoamyl acetate, and isobutyl acetate in yellow rice wines fermented with yeasts overexpressing isoform ATF2 increase to 137.79 mg/L (an approximate 4.9fold increase relative to the parent cell), 26.68 mg/L, and 7.60 mg/L, respectively) [Zhang 2014]; synthesis (overexpression of ATF1 in Chinese liquor yeast through precise and seamless insertion of PGK1 promoter. In the liquid fermentation of corn hydrolysate, both mRNA level and alcohol acetyltransferase activity of ATF1 in mutant are pronounced higher than the parental strain. Productivity of ethyl acetate increases from 25.04 to 78.76 mg/l) [Dong 2014]; synthesis (production of acetate esters by a mutant alpha5 strain overexpressing ATF1 with aminotransferase BAT2 deletion is 1353.4 mg/l, which is 43.16fold higher than that by the original strain. Isoform ATF1 overexpression with BAT2 deletion can further increase the ratio of ester to higher alcohol to a greater extent than isoform ATF2 overexpression with BAT2 deletion) [Li 2018]; synthesis (production of acetate esters by a mutant alpha5 strain overexpressing ATF1 with aminotransferase BAT2 deletion is 73.4 mg/l, which is 2.34fold higher than that by the original strain. Isoform ATF1 overexpression with BAT2 deletion can further increase the ratio of ester to higher alcohol to a greater extent than isoform ATF2 overexpression with BAT2 deletion) [Li 2018]
Application in Saccharomyces cerevisiae: analysis (method to quantify the activity of alcohol acetyltransferase using a SnO2-based sensor of electronic nose, on the basis of its higher sensitivity to the reducing alcohol than the oxidizing ester. The method has been successfully applied to determine the alcohol acetyltransferase activity of a cider yeast strain) [Hu 2016]
Names used in Saccharomyces cerevisiae: alcohol acetyltransferase ATF1 [Verstrepen 2003a]; alcohol acetyltransferase ATF2 [Verstrepen 2003a]; alcohol acetyltransferase Lg-ATF1 [Verstrepen 2003a]; ATF1 [Verstrepen 2003a, Verstrepen 2003b, Guo 2015, Kong 2020, Li 2018, Hu 2016, Nancolas 2017]; Lg-ATF1 [Verstrepen 2003a]; alcohol acetyltransferase I [Verstrepen 2003b]; AFT1 [Horton 2003, Singh 2008]; AFT2 [Horton 2003, Singh 2008]; alcohol acetyltransferase AFT1 [Horton 2003]; alcohol acetyltransferase AFT2 [Horton 2003]; AATase [Plata 2005, Hirooka 2005]; alcohol acetyl transferase Atf1p [Verstrepen 2004]; alcohol acetyl transferase I [Verstrepen 2004]; ATF1-encoded alcohol acetyltransferases [Lilly 2006]; ATF2-encoded alcohol acetyltransferases [Lilly 2006]; alcohol acetyl-transferase 1 [Singh 2008]; alcohol acetyl-transferase 2 [Singh 2008]; alcohol acetyltransferase [Kong 2020, Hu 2016]; ATF2 [Li 2018]; AATFase [Hu 2016]; alcohol acetyl-transferase [Hu 2016]
Organic Solvent Stability in Saccharomyces cerevisiae: Ethanol 15%, stable [Akita 1990]
Organism in Saccharomyces cerevisiae: sake yeast strain Kyokai No. 7 [Akita 1990]
Specific activity (µmol/min/mg) in Saccharomyces cerevisiae: 190.4 [Akita 1990]
Temperature Stability [°C] in Saccharomyces cerevisiae: 10 up to [Akita 1990]; 30 rapid inactivation [Akita 1990]
pH Optimum in Saccharomyces cerevisiae: 7 8 [Akita 1990]

Protein in Fragaria x ananassa: strawberry [Noichinda 1999]; G1EFQ3 [Cumplido-Laso 2012]
Substrates and products in Fragaria x ananassa: acetyl-CoA + 2-phenylethanol -> CoA + 2-phenylethyl acetate [Cumplido-Laso 2012]; acetyl-CoA + benzyl alcohol -> CoA + benzyl acetate [Cumplido-Laso 2012]; acetyl-CoA + butanol -> CoA + butyl acetate [Cumplido-Laso 2012]; acetyl-CoA + cinnamyl alcohol -> CoA + cinnamyl acetate [Cumplido-Laso 2012]; acetyl-CoA + ethanol -> CoA + ethyl acetate [Cumplido-Laso 2012]; acetyl-CoA + eugenol -> CoA + eugenyl acetate [Cumplido-Laso 2012]; acetyl-CoA + geraniol -> CoA + geranyl acetate [Cumplido-Laso 2012]; acetyl-CoA + heptanol -> CoA + heptyl acetate [Cumplido-Laso 2012]; acetyl-CoA + hexanol -> CoA + hexyl acetate [Cumplido-Laso 2012]; acetyl-CoA + methanol -> CoA + methyl acetate [Cumplido-Laso 2012]; acetyl-CoA + octanol -> CoA + octyl acetate [Cumplido-Laso 2012]; acetyl-CoA + pentanol -> CoA + pentyl acetate [Cumplido-Laso 2012]; acetyl-CoA + propanol -> CoA + propyl acetate [Cumplido-Laso 2012]; butanoyl-CoA + cinnamyl alcohol -> CoA + cinnamyl butanoate [Cumplido-Laso 2012]; hexanoyl-CoA + cinnamyl alcohol -> CoA + cinnamyl hexanoate [Cumplido-Laso 2012]; propionyl-CoA + cinnamyl alcohol -> CoA + cinnamyl propionate [Cumplido-Laso 2012]
KM in Fragaria x ananassa: 0.031 mM for acetyl-CoA (cosubstrate eugenol, pH 7.5, 30°C) [Cumplido-Laso 2012]; 0.036 mM for acetyl-CoA (cosubstrate octanol, pH 7.5, 30°C) [Cumplido-Laso 2012]; 0.038 mM for acetyl-CoA (cosubstrate heptanol, pH 7.5, 30°C) [Cumplido-Laso 2012]; 0.077 mM for acetyl-CoA (cosubstrate cinnamyl alcohol, pH 7.5, 30°C) [Cumplido-Laso 2012]; 1.53 mM for Hexanol (pH 7.5, 30°C) [Cumplido-Laso 2012]; 2.03 mM for cinnamyl alcohol (pH 7.5, 30°C) [Cumplido-Laso 2012]; 2.04 mM for geraniol (pH 7.5, 30°C) [Cumplido-Laso 2012]; 2.23 mM for Octanol (pH 7.5, 30°C) [Cumplido-Laso 2012]; 2.34 mM for butanol (pH 7.5, 30°C) [Cumplido-Laso 2012]; 2.4 mM for Propanol (pH 7.5, 30°C) [Cumplido-Laso 2012]; 2.71 mM for Heptanol (pH 7.5, 30°C) [Cumplido-Laso 2012]; 3.78 mM for eugenol (pH 7.5, 30°C) [Cumplido-Laso 2012]; 4.05 mM for methanol (pH 7.5, 30°C) [Cumplido-Laso 2012]; 4.32 mM for 2-phenylethanol (pH 7.5, 30°C) [Cumplido-Laso 2012]; 4.35 mM for ethanol (pH 7.5, 30°C) [Cumplido-Laso 2012]; 4.57 mM for benzyl alcohol (pH 7.5, 30°C) [Cumplido-Laso 2012]; 5.78 mM for Pentanol (pH 7.5, 30°C) [Cumplido-Laso 2012]
kcat in Fragaria x ananassa: 7.5 s-1 for ethanol (pH 7.5, 30°C) [Cumplido-Laso 2012]; 17.5 s-1 for Propanol (pH 7.5, 30°C) [Cumplido-Laso 2012]; 18.5 s-1 for methanol (pH 7.5, 30°C) [Cumplido-Laso 2012]; 21.5 s-1 for butanol (pH 7.5, 30°C) [Cumplido-Laso 2012]; 23.5 s-1 for benzyl alcohol (pH 7.5, 30°C) [Cumplido-Laso 2012]; 49.6 s-1 for 2-phenylethanol (pH 7.5, 30°C) [Cumplido-Laso 2012]; 70.5 s-1 for geraniol (pH 7.5, 30°C) [Cumplido-Laso 2012]; 170 s-1 for Heptanol (pH 7.5, 30°C) [Cumplido-Laso 2012]; 375 s-1 for acetyl-CoA (cosubstrate heptanol, pH 7.5, 30°C) [Cumplido-Laso 2012]; 376 s-1 for acetyl-CoA (cosubstrate eugenol, pH 7.5, 30°C) [Cumplido-Laso 2012]; 407 s-1 for Pentanol (pH 7.5, 30°C) [Cumplido-Laso 2012]; 466 s-1 for Octanol (pH 7.5, 30°C) [Cumplido-Laso 2012]; 483 s-1 for Hexanol (pH 7.5, 30°C) [Cumplido-Laso 2012]; 548.5 s-1 for eugenol (pH 7.5, 30°C) [Cumplido-Laso 2012]; 681 s-1 for acetyl-CoA (cosubstrate octanol, pH 7.5, 30°C) [Cumplido-Laso 2012]; 1480 s-1 for cinnamyl alcohol (pH 7.5, 30°C) [Cumplido-Laso 2012]; 3890 s-1 for acetyl-CoA (cosubstrate cinnamyl alcohol, pH 7.5, 30°C) [Cumplido-Laso 2012]
kcat/KM in Fragaria x ananassa: 0.21 mM-1 s-1 for hexanoyl-CoA (cosubstrate hexanol, pH 7.5, 30°C) [Cumplido-Laso 2012]; 0.515 mM-1 s-1 for butanoyl-CoA (cosubstrate hexanol, pH 7.5, 30°C) [Cumplido-Laso 2012]; 0.68 mM-1 s-1 for hexanoyl-CoA (cosubstrate cinnamyl alcohol, pH 7.5, 30°C) [Cumplido-Laso 2012]; 1.58 mM-1 s-1 for butanoyl-CoA (cosubstrate cinnamyl alcohol, pH 7.5, 30°C) [Cumplido-Laso 2012]; 1.7 mM-1 s-1 for ethanol (pH 7.5, 30°C) [Cumplido-Laso 2012]; 3.25 mM-1 s-1 for propionyl-CoA (cosubstrate geraniol, pH 7.5, 30°C) [Cumplido-Laso 2012]; 4.5 mM-1 s-1 for methanol (pH 7.5, 30°C) [Cumplido-Laso 2012]; 5 mM-1 s-1 for propionyl-CoA (cosubstrate cinnamyl alcohol, pH 7.5, 30°C) [Cumplido-Laso 2012]; 5.07 mM-1 s-1 for butanoyl-CoA (cosubstrate geraniol, pH 7.5, 30°C) [Cumplido-Laso 2012]; 5.14 mM-1 s-1 for benzyl alcohol (pH 7.5, 30°C) [Cumplido-Laso 2012]; 5.5 mM-1 s-1 for hexanoyl-CoA (cosubstrate geraniol, pH 7.5, 30°C) [Cumplido-Laso 2012]; 5.85 mM-1 s-1 for propionyl-CoA (cosubstrate hexanol, pH 7.5, 30°C) [Cumplido-Laso 2012]; 7.2 mM-1 s-1 for Propanol (pH 7.5, 30°C) [Cumplido-Laso 2012]; 9.1 mM-1 s-1 for butanol (pH 7.5, 30°C) [Cumplido-Laso 2012]; 11.4 mM-1 s-1 for 2-phenylethanol (pH 7.5, 30°C) [Cumplido-Laso 2012]; 33.41 mM-1 s-1 for acetyl-CoA (cosubstrate geraniol, pH 7.5, 30°C) [Cumplido-Laso 2012]; 42.96 mM-1 s-1 for acetyl-CoA (cosubstrate hexanol, pH 7.5, 30°C) [Cumplido-Laso 2012]; 50.53 mM-1 s-1 for acetyl-CoA (cosubstrate cinnamyl alcohol, pH 7.5, 30°C) [Cumplido-Laso 2012]; 62 mM-1 s-1 for Heptanol (pH 7.5, 30°C) [Cumplido-Laso 2012]; 71 mM-1 s-1 for Pentanol (pH 7.5, 30°C) [Cumplido-Laso 2012]; 150 mM-1 s-1 for eugenol (pH 7.5, 30°C) [Cumplido-Laso 2012]; 180 mM-1 s-1 for geraniol (pH 7.5, 30°C) [Cumplido-Laso 2012]; 208 mM-1 s-1 for Octanol (pH 7.5, 30°C) [Cumplido-Laso 2012]; 314 mM-1 s-1 for Hexanol (pH 7.5, 30°C) [Cumplido-Laso 2012]; 727 mM-1 s-1 for cinnamyl alcohol (pH 7.5, 30°C) [Cumplido-Laso 2012]
Expression in Fragaria x ananassa: expression during fruit receptacle growth and ripening [Cumplido-Laso 2012]
Localisation in Fragaria x ananassa: cytosol [Noichinda 1999]
Source tissue in Fragaria x ananassa: pulp [Noichinda 1999]; fruit (expression during fruit receptacle growth and ripening) [Cumplido-Laso 2012]
Subunits in Fragaria x ananassa: x * 43200, calculated, x * 43000, SDS-PAGE [Cumplido-Laso 2012]
Molecular weight in Fragaria x ananassa: 43000 Da (x * 43200, calculated, x * 43000, SDS-PAGE) [Cumplido-Laso 2012]; 43200 Da (x * 43200, calculated, x * 43000, SDS-PAGE) [Cumplido-Laso 2012]
Cloning in Fragaria x ananassa: expression in Escherichia coli [Cumplido-Laso 2012]
Purification in Fragaria x ananassa: recombinant protein, partial [Cumplido-Laso 2012]
Names used in Fragaria x ananassa: Aat2 [Cumplido-Laso 2012]

References:
[Akita 1990] Akita, O.; Suzuki, S.; Obata, T. Purification and some properties of alcohol acetyltransferase from sake yeast (1990), Agric. Biol. Chem., 54, 1485-1490.
[Minetoki 1993] Minetoki, T.; Bogaki, T.; Iwamatsu, A.; Fujii, T.; Hamachi, M. The purification, properties and internal peptide sequences of alcohol acetyltransferase isolated from Saccharomyces cerevisiae Kyokai No. 7 (1993), Biosci. Biotechnol. Biochem., 57, 2094-2098.
[Fujii 1994] Fujii, T.; Nagasawa, N.; Iwamatsu, A.; Bogaki, T.; Tamai, Y.; Hamachi, M. Molecular cloning, sequence analysis, and expression of the yeast alcohol acetyltransferase gene (1994), Appl. Environ. Microbiol., 60, 2786-2792.
[Del Carmen Plata 1998] Del Carmen Plata, M.; Mauricio, J.C.; Millan, C.; Ortega, J.M. In vitro specific activity of alcohol acetyltransferase and esterase in two flor yeast strains during biological aging of sherry wines (1998), J. Ferment. Bioeng., 85, 369-374.
[Noichinda 1999] Noichinda, S.; Ueda, Y.; Imahori, Y.; Chachin, K. Subcellular localization of alcohol acetyltransferase in strawberry fruit (1999), Food Sci. Technol. Res., 5, 239-242.
[Fukuda 1998] Fukuda, K.; Yamamoto, N.; Kiyokawa, Y.; Yanagiuchi, T.; Wakai, Y.; Kitamoto, K.; Inoue, Y.; Kimura, A. Balance of activities of alcohol acetyltransferase and esterase in Saccharomyces cerevisiae is important for production of isoamyl acetate (1998), Appl. Environ. Microbiol., 64, 4076-4078.
[Mason 2000] Mason, A.B.; Dufour, J.P. Alcohol acetyltransferases and the significance of ester synthesis in yeast (2000), Yeast, 16, 1287-1298.
[Lilly 2000] Lilly, M.; Lambrechts, M.G.; Pretorius, I.S. Effect of increased yeast alcohol acetyltransferase activity on flavor profiles of wine and distillates (2000), Appl. Environ. Microbiol., 66, 744-753.
[Verstrepen 2003a] Verstrepen, K.J.; Van Laere, S.D.; Vanderhaegen, B.M.; Derdelinckx, G.; Dufour, J.P.; Pretorius, I.S.; Winderickx, J.; Thevelein, J.M.; Delvaux, F.R. Expression levels of the yeast alcohol acetyltransferase genes ATF1, Lg-ATF1, and ATF2 control the formation of a broad range of volatile esters (2003), Appl. Environ. Microbiol., 69, 5228-5237.
[Verstrepen 2003b] Verstrepen, K.J.; Derdelinckx, G.; Dufour, J.P.; Winderickx, J.; Pretorius, I.S.; Thevelein, J.M.; Delvaux, F.R. The Saccharomyces cerevisiae alcohol acetyl transferase gene ATF1 is a target of the cAMP/PKA and FGM nutrient-signalling pathways (2003), FEMS Yeast Res., 4, 285-296.
[Furukawa 2003] Furukawa, K.; Yamada, T.; Mizoguchi, H.; Hara, S. Increased alcohol acetyltransferase activity by inositol limitation in Saccharomyces cerevisiae in sake mash (2003), J. Biosci. Bioeng., 96, 380-386.
[Horton 2003] Horton, C.E.; Huang, K.X.; Bennett, G.N.; Rudolph, F.B. Heterologous expression of the Saccharomyces cerevisiae alcohol acetyltransferase genes in Clostridium acetobutylicum and Escherichia coli for the production of isoamyl acetate (2003), J. Ind. Microbiol. Biotechnol., 30, 427-432.
[Plata 2005] Plata, C.; Mauricio, J.C.; Millan, C.; Ortega, J.M. Influence of glucose and oxygen on the production of ethyl acetate and isoamyl acetate by a Saccharomyces cerevisiae strain during alcoholic fermentation (2005), World J. Microbiol. Biotechnol., 21, 115-121.
[Verstrepen 2004] Verstrepen, K.J.; Van Laere, S.D.; Vercammen, J.; Derdelinckx, G.; Dufour, J.P.; Pretorius, I.S.; Winderickx, J.; Thevelein, J.M.; Delvaux, F.R. The Saccharomyces cerevisiae alcohol acetyl transferase Atf1p is localized in lipid particles (2004), Yeast, 21, 367-377.
[Hirooka 2005] Hirooka, K.; Yamamoto, Y.; Tsutsui, N.; Tanaka, T. Improved production of isoamyl acetate by a sake yeast mutant resistant to an isoprenoid analog and its dependence on alcohol acetyltransferase activity, but not on isoamyl alcohol production (2005), J. Biosci. Bioeng., 99, 125-129.
[Lilly 2006] Lilly, M.; Bauer, F.F.; Lambrechts, M.G.; Swiegers, J.H.; Cozzolino, D.; Pretorius, I.S. The effect of increased yeast alcohol acetyltransferase and esterase activity on the flavour profiles of wine and distillates (2006), Yeast, 23, 641-659.
[Singh 2008] Singh, R.; Vadlani, P.; Harrison, M.; Bennett, G.; San, K. Aerobic production of isoamyl acetate by overexpression of the yeast alcohol acetyl-transferases AFT1 and AFT2 in Escherichia coli and using low-cost fermentation ingredients (2008), Bioprocess Biosyst. Eng., 31, 299-306.
[Cumplido-Laso 2012] Cumplido-Laso, G.; Medina-Puche, L.; Moyano, E.; Hoffmann, T.; Sinz, Q.; Ring, L.; Studart-Wittkowski, C.; Caballero, J.; Schwab, W.; Munoz-Blanco, J.; Blanco-Portales, R. The fruit ripening-related gene FaAAT2 encodes an acyl transferase involved in strawberry aroma biogenesis (2012), J. Exp. Bot., 63, 4275-4290.
[Guo 2015] Guo, D.; Pan, H.; Li, X. Metabolic engineering of Escherichia coli for production of biodiesel from fatty alcohols and acetyl-CoA (2015), Appl. Microbiol. Biotechnol., 99, 7805-7812.
[Zhang 2014] Zhang, J.; Zhang, C.; Qi, Y.; Dai, L.; Ma, H.; Guo, X.; Xiao, D. Acetate ester production by Chinese yellow rice wine yeast overexpressing the alcohol acetyltransferase-encoding gene ATF2 (2014), Genet. Mol. Res., 13, 9735-9746.
[Dong 2014] Dong, J.; Xu, H.; Zhao, L.; Chen, Y.; Zhang, C.; Guo, X.; Hou, X.; Chen, D.; Zhang, C.; Xiao, D. Enhanced acetate ester production of Chinese liquor yeast by overexpressing ATF1 through precise and seamless insertion of PGK1 promoter (2014), J. Ind. Microbiol. Biotechnol., 41, 1823-1828.
[Ding 2016] Ding, B.J.; Lager, I.; Bansal, S.; Durrett, T.P.; Stymne, S.; Loefstedt, C. The yeast ATF1 acetyltransferase efficiently acetylates insect pheromone alcohols: implications for the biological production of moth pheromones (2016), Lipids, 51, 469-475.
[Lin 2014] Lin, J.L.; Wheeldon, I. Dual N- and C-terminal helices are required for endoplasmic reticulum and lipid droplet association of alcohol acetyltransferases in Saccharomyces cerevisiae (2014), PLoS ONE, 9, e104141.
[Kong 2020] Kong, S.; Zhang, J.; Li, X.; Pan, H.; Guo, D. De novo biosynthesis of indole-3-ethanol and indole-3-ethanol acetate in engineered Escherichia coli (2020), Biochem. Eng. J., 154, 107432 .
[Li 2018] Li, W.; Cui, D.; Wang, J.; Liu, X.; Xu, J.; Zhou, Z.; Zhang, C.; Chen, Y.; Xiao, D. Overexpression of different alcohol acetyltransferase genes with BAT2 deletion in Saccharomyces cerevisiae affects acetate esters and higher alcohols (2018), Eur. Food Res. Technol., 244, 555-564 .
[Hu 2016] Hu, Z.; Li, X.; Wang, H.; Niu, C.; Yuan, Y.; Yue, T. A novel method to quantify the activity of alcohol acetyltransferase using a SnO2-based sensor of electronic nose (2016), Food Chem., 203, 498-504 .
[Nancolas 2017] Nancolas, B.; Bull, I.D.; Stenner, R.; Dufour, V.; Curnow, P. Saccharomyces cerevisiae Atf1p is an alcohol acetyltransferase and a thioesterase in vitro (2017), Yeast, 34, 239-251 .